genistein conjugates interconversion

Organisms with evidence: Glycine max, Cicer arietinum
Source: PlantCyc 17.0

Reactions in order:
1. genistin + malonyl-CoA => malonylgenistin + coenzyme A (EC 2.3.1.115; RXN-3583)
   enzyme: isoflavone-7-O-glucoside-6"-O-malonyltransferase [Cicer arietinum], gene not recorded
   follows step 4, 2
2. malonylgenistin + H2O => H+ + malonate + genistin (RXN-3592)
   enzyme: isoflavone-7-O-glucoside-6"-O-malonate malonylesterase [Cicer arietinum], gene not recorded; activated by (S)-malate, succinate, D-isocitrate, citrate; inhibited by p-hydroxymercuribenzoate, Hg2+
3. genistin + H2O => genistein + D-glucopyranose + H+ (EC 3.2.1.62; RXN-3590)
   enzyme: isoflavone-7-O-glucoside β-glucosidase [Cicer arietinum], gene not recorded; inhibited by Hg2+
   enzyme: isoflavone-7-O-glucoside β-glucosidase [Glycine max], gene not recorded; inhibited by Hg2+
   follows step 4
4. UDP-α-D-glucose + genistein => genistin + UDP (EC 2.4.1.170; RXN-3581)
   enzyme: isoflavone-7-O-glucosyltransferase [Cicer arietinum], gene not recorded

Identifier: PWY-2345
Pathway class: Isoflavonoid Phytoalexin Biosynthesis; Isoflavonoid Biosynthesis; Metabolite Interconversion
Linked pathways: genistein -> isoflavonoid biosynthesis II
Expected taxonomic range: Fabaceae
References: PMID 11730862, 6639051, 6497385

Summary:
Malonyl glucosides have been frequently overlooked due to their lability and inadequate isolation procedures. Numerous N-and O-malonyl conjugates have been reported in different plant species, including isoflavones, isoflavanones and isoflavonoids but also xenobiotics, D-amino acids and the ethylene precursor 1-aminocyclopropane-1-carboxylic acid. The latter are considered to be detoxification products [PMID 6497385], whereas the former may serve as pools for the release of free aglycons. Released isoflavones can be either incorporated into the biosynthetic pathway of phytoalexins or act as phytoanticipins [PMID 11730862]. The finding that isoflavone conjugates are sometimes constitutively present in considerable amounts in legumes, support such a possible role as preformed toxins (phytoanticipins). Glucosides and malonyl glucosides of isoflavones, such as biochanin A and formononetin and further metabolic derivatives (e.g. cicerin, medicarpin) are exclusively located in the vacuole and it has been speculated, that acylation of these compounds could precede and facilitate their transport through the tonoplast [PMID 6639051].
